Pathway figure: Apoptotic signaling through membrane (lipids)-mediated spontaneous activation of Bax/Bak
Paper: The third model of Bax/Bak activation: a Bcl-2 family feud finally resolved?. Xu Luo, et al. F1000Res. 2020;9:F1000 Faculty Rev-935. PMC7411521, F4
Possible Homo sapiens genes, matched automatically to the figure's text: BMF, BIK, BID, BAD, FADD, HRK, CASP8, BAX, XIAP, CASP9, CASP3, CASP7

Caption: A) The intrinsic (mitochondrial-dependent) apoptotic pathway based on the membrane (lipids)-mediated spontaneous (MMS) Bax/Bak activation model. B) The intrinsic (mitochondrial-dependent) and extrinsic (death receptor-mediated) apoptotic pathways based on the MMS activation model. Apaf-1, apoptotic protease activating factor-1; Casp, caspase; Cyt c, cytochrome c; FADD, Fas associated death domain protein; MOM, mitochondrial outer membrane; SMAC, second mitochondria-derived activator of caspase; XIAP, X-linked inhibitor of apoptosis protein.
